Class: transporter

Members:
- sodium/potassium-transporting ATPase subunit α-1: ATP1A1 (ATPase Na+/K+ transporting subunit alpha 1)
- sodium/potassium-transporting ATPase subunit α-2: ATP1A2 (ATPase Na+/K+ transporting subunit alpha 2)
- sodium/potassium-transporting ATPase subunit α-3: ATP1A3 (ATPase Na+/K+ transporting subunit alpha 3)
- sodium/potassium-transporting ATPase subunit α-4: ATP1A4 (ATPase Na+/K+ transporting subunit alpha 4)
- sodium/potassium-transporting ATPase subunit β-1: ATP1B1 (ATPase Na+/K+ transporting subunit beta 1)
- sodium/potassium-transporting ATPase subunit β-2: ATP1B2 (ATPase Na+/K+ transporting subunit beta 2)
- sodium/potassium-transporting ATPase subunit β-3: ATP1B3 (ATPase Na+/K+ transporting subunit beta 3)
- FXYD domain containing ion transport regulator 1: FXYD1 (FXYD domain containing ion transport regulator 1)
- sodium/potassium-transporting ATPase subunit γ: FXYD2 (FXYD domain containing ion transport regulator 2)
- FXYD domain containing ion transport regulator 3: FXYD3 (FXYD domain containing ion transport regulator 3)

Target family: Na+/K+-ATPases